Pathway figure: Proposed schematic diagram of signalling pathways for doxorubicin‐induced muscle atrophy
Paper: Doxorubicin‐induced skeletal muscle atrophy: Elucidating the underlying molecular pathways. Anouk E. Hiensch, et al. Acta Physiol (Oxf). 2020 Jun;229(2):e13400. PMC7317437, F5
Automatic matches of the figure's words to Homo sapiens gene names (unchecked): MSTN, IGF1, IRS1, SMAD2, MTOR, BNIP3

Caption: A proposed schematic diagram of signalling pathways for doxorubicin‐induced muscle atrophy. Many intracellular pathways participate in doxorubicin‐induced muscle atrophy. The pathways are divided in three main pathways in this diagram: (a) The disrupted insulin signalling pathway leading to decreased protein synthesis, indicated in blue; (b) The autophagic signalling and ubiquitin‐proteasome proteolysis pathway leading to increased protein degradation, indicated in green; and (c) Oxidative stress leading to mitochondrial degradation, indicated in red. Insulin‐like growth factor 1 (IGF‐1) normally stimulates protein synthesis through Akt and mTOR. The insulin signalling pathway is disrupted in doxorubicin‐induced muscle atrophy and the expression of important proteins (ie GLUT4 and AMPK) involved in glucose uptake is decreased, which results in decreased protein synthesis. Myostatin (Mstn) increases protein degradation by activating forkhead (FOXO) family transcription factors. This allows for the increased transcription of important atrophy‐related genes (ie atrogin‐1/MaFbx and MuRF‐1). Furthermore, mitochondrial respiration is negatively affected by doxorubicin, resulting in excess ROS production. On the one hand this results in the activation of calpain‐1 and caspase‐3, which are proteases that are capable of, respectively, promoting muscle atrophy by cleaving structural proteins and degrading intact myofibrillar proteins. The activity of these two proteases is increased following doxorubicin administration, leading to proteolysis. On the other hand, it results in mitochondrial degradation, which leads to skeletal muscle atrophy. Note that underlined proteins are upregulated in response to chemotherapy
